L-threonine biosynthesis in Bacillus cereus (strain ATCC 14579 / DSM 31 / CCUG 7414 / JCM 2152 / NBRC 15305 / NCIMB 9373 / NCTC 2599 / NRRL B-3711)

Class: Amino-acid biosynthesis

Sub-pathway: L-threonine from L-aspartate
Step 4 of 5: Homoserine kinase, gene thrB (BC_1966), UniProt Q81EK4, EC 2.7.1.39
  L-homoserine + ATP = O-phospho-L-homoserine + ADP + H(+) [RHEA:13985]
  Location: Cytoplasm
  Evidence for the pathway: by sequence model
